Curated chemical-gene interactions, Comparative Toxicogenomics Database
Organism: Gallus gallus

The compound analog results in increased expression of mRNA:
- CYP1A1 (PMID 25470364)

Compound: tetrabromobisphenol-S-bis(2,3-dibromopropyl ether) (MeSH C555802)
